MNXR199379: reaction in the MetaNetX namespace

Reaction: [(2R)-3-(aminooxy)-propan-2-yl]-amino-PLP (MNXM1559531) + H(+) (MNXM1) = [(2R)-2-aminopropan-3-yl]-amino-PLP (MNXM1559532)
Mass and charge balanced.
Compounds:
- [(2R)-3-(aminooxy)-propan-2-yl]-amino-PLP (MNXM1559531; metacycM:CPD-24782), C11H13N3O8P, charge -3, SMILES CC1=C(O)C(/C=N/[C@H](CON)C(=O)[O-])=C(COP(=O)([O-])[O-])C=N1
- H(+) (MNXM1; mnx:PROTON), H, charge 1, SMILES [H+]
- [(2R)-2-aminopropan-3-yl]-amino-PLP (MNXM1559532; metacycM:CPD-24783), C11H14N3O8P, charge -2, SMILES CC1=C(O)C(/C=N/OC[C@@H]([NH3+])C(=O)[O-])=C(COP(=O)([O-])[O-])C=N1

The same reaction in each source database:
- MetaCyc RXN-22549: [(2R)-3-(aminooxy)-propan-2-yl]-amino-PLP + H+ => [(2R)-2-aminopropan-3-yl]-amino-PLP
